Phenylpropanolamine
KEGG drug group DG01041

## Class
* Cardiovascular agent
* DG01456  Adrenergic receptor agonist
* Metabolizing enzyme inhibitor
* DG01634  CYP1A2 inhibitor

## Members
* D08368  Phenylpropanolamine (INN)
* D01224  Phenylpropanolamine hydrochloride (JAN/USP)
* D05466  Phenylpropanolamine polistirex (USAN)

## Comment
* ATC code: R01BA01
